Increased, Chloride conductance leads to hyperpolarisation, neuron
Key event relationship 758, AOP-Wiki
Upstream event: Increased, Chloride conductance
Downstream event: hyperpolarisation, neuron

Part of:
- Glutamate-gated chloride channel activation leading to acute mortality (AOP 113)